Impact of NFKB on MS animal models
Nuclear Factor κB (NF-κB)–Mediated Inflammation in Multiple Sclerosis. Yifan Zhou, et al. Front Immunol. 2020;11:391. PMC7105607, F2

The impact of NF-κB on MS animal models. The effects of nuclear factor-κB (NF-κB) on experimental autoimmune encephalomyelitis (EAE) and cuprizone models are summarized as follows. c-Rel and IKKβ in macrophages/microglia might influence the production of pro-inflammatory cytokines/chemokines, M1 macrophage/microglia phenotype polarization, and T cell immune responses. The deficiency of IKKβ in oligodendrocytes does not alter myelin formation, demyelination, and remyelination; however, blocking RelB and the canonical pathway results in a decreased number of mature oligodendrocytes. NF-κB1 and the canonical pathway are required to augment local inflammation through driving the production of pro-inflammatory mediators and suppressing the levels of neuroprotective molecule adhesion molecules and CD8+ CD122+ regulatory T cells (Tregs). Neuronal IKKβ has been suggested to suppress CNS inflammation. By contrast, conditional deletion of the neuronal NF-κB pathway by the transgenic expression of an IκBα super-repressor did not influence the EAE course. c-Rel is essential in Treg, T helper 1 (Th1), and Th17 differentiation. In addition to c-Rel, Th1 differentiation is also regulated by RelB, whereas NF-κB1 is essential in mediating Th2 responses.

Candidate Homo sapiens genes, from OCR of the figure and alias matching: E11S, ELL, RELB
